MRTO4 (mRNA turnover 4 homolog (S. cerevisiae))
Signalling relations curated in SPIKE. Organism: Homo sapiens.

Interacts with: TRAF6 (Y2H) [PMID 17145710, 17353931]